Nalidixic acid (cpd03031) in ModelSEED biochemistry

formula C12H11N2O3, charge -1, mass 231.0; SMILES CCn1cc(C(=O)[O-])c(=O)c2ccc(C)nc21; InChIKey MHWLWQUZZRMNGJ-UHFFFAOYSA-M

Synonyms: nalidixate

KEGG C05079; MetaCyc CPD-21025

Formed in:
- H+ [outside] + Nalidixic acid [inside] <=> H+ [inside] + Nalidixic acid [outside] (rxn42362)
- Nalidixic acid [inside] <=> Nalidixic acid [outside] (rxn45921)